beta-glucan degradation locus of Zobellia galactanivorans (PUL0314)

Experimentally studied polysaccharide utilization locus (dbCAN-PUL).
Substrate: beta-glucan
Direction: degradation
Organism: Zobellia galactanivorans
Genome: FP476056.1, 3469548-3478173
Loci: ZOBELLIA_2987-ZOBELLIA_2991
Evidence: microarray
PMID: 28983288
CAZyme families: GH5_42,GT2,GT4
Paper: Gene Expression Analysis of Zobellia galactanivorans during the Degradation of Algal Polysaccharides Reveals both Substrate-Specific and Shared Transcriptome-Wide Responses. 28983288, Front Microbiol. 2017 Sep 21;8:1808. doi: 10.3389/fmicb.2017.01808. eCollection 2017.

Flavobacteriia are recognized as key players in the marine carbon cycle, due to their ability to efficiently degrade algal polysaccharides both in the open ocean and in coastal regions. The chemical complexity of algal polysaccharides, their differences between algal groups and variations through time and space, imply that marine flavobacteria have evolved dedicated degradation mechanisms and regulation of their metabolism during interactions with algae. In the present study, we report the first transcriptome-wide gene expression analysis for an alga-associated flavobacterium during polysaccharide degradation. Zobellia galactanivorans Dsij(T), originally isolated from a red alga, was grown in minimal medium with either glucose (used as a reference monosaccharide) or one selected algal polysaccharide from brown (alginate, laminarin) or red algae (agar, porphyran, iota- or kappa-carrageenan) as sole carbon source. Expression profiles were determined using whole-genome microarrays. Integration of genomic knowledge with the automatic building of a co-expression network allowed the experimental validation of operon-like transcription units. Differential expression analysis revealed large transcriptomic shifts depending on the carbon source. Unexpectedly, transcriptomes shared common signatures when growing on chemically divergent polysaccharides from the same algal phylum. Together with the induction of numerous transcription factors, this hints at complex regulation events that fine-tune the cell behavior during interactions with algal biomass in the marine environment. The results further highlight genes and loci that may participate in polysaccharide utilization, notably encoding Carbohydrate Active enZymes (CAZymes) and glycan binding proteins together with a number of proteins of unknown function. This constitutes a set of candidate genes potentially representing new substrate specificities. By providing an unprecedented view of global transcriptomic responses during polysaccharide utilization in an alga-associated model flavobacterium, this study expands the current knowledge on the functional role of flavobacteria in the marine carbon cycle and on their interactions with algae.

Genes in order:

ZOBELLIA_2986, 1-4 (-): CAZyme, GH5_42
ZOBELLIA_2987, 1-1230 (-): Conserved hypothetical lipoprotein
ZOBELLIA_2988, 1227-4313 (-): Conserved hypothetical membrane protein
ZOBELLIA_2989, 4874-6142 (+): Conserved hypothetical membrane protein
ZOBELLIA_2990, 6210-7448 (+): CAZyme, GT4
ZOBELLIA_2991, 7487-8626 (+): CAZyme, GT2